Curated chemical-gene interactions, Comparative Toxicogenomics Database
Organism: Bos taurus

Interactions in context:
- BMP7 protein results in increased abundance of the compound (PMID 19011540)
- Resveratrol inhibits the reaction [IL1B protein results in decreased abundance of the compound] (PMID 19011540)

Compound: Proteoglycans (MeSH D011509)
